Relations of Homo sapiens AGA in HumanCyc, through Pathway Commons
Pathway Commons derived these pairs by rule from the database's reactions. Any PMIDs belong to those reactions, and may not test the pair.

AGA catalyses a step that precedes the step catalysed by ADSS1 [PMID 10571008, 15786719]; ADSS2 [PMID 2004783, 10571008]; ASNS [PMID 2564390, 10571008]; ASPDH [PMID 10571008]; ASS1 [PMID 518841, 6766737, 10571008]; CAD [PMID 19472, 10571008]; DARS1 [PMID 10571008]; DARS2 [PMID 10571008]; PAICS [PMID 2253271, 10571008].